Reaction: dTDP-D-desosamine + 10-Deoxymethynolide <-> dTDP + YC-17 (SABIO-RK)
Pathways: Biosynthesis of 12-, 14- and 16-membered macrolides; Biosynthesis of secondary metabolites; Metabolic pathways
KEGG Reaction: R06460